A mathematical model

Component membrane
  values: V = 0, Cm = 1 uF per cm2, V_0 = -85 mV, V_fi = 15 mV, IstimStart = 10 ms, IstimEnd = 50000 ms, IstimAmplitude = -0.2 per ms, IstimPeriod = 1000 ms, IstimPulseDuration = 1 ms
  I_stim = {IstimAmplitude if time >= IstimStart and time <= IstimEnd and time - IstimStart - floor((time - IstimStart) / IstimPeriod) * IstimPeriod <= IstimPulseDuration; otherwise 0}
  d(V)/dtime = -(J_fi + J_so + J_si + I_stim)
  Vm = V_0 + V * (V_fi - V_0)
Component p
  values: u_c = 0.13
  p = {0 if V < u_c; otherwise 1}
Component q
  values: u_v = 0.04
  q = {0 if V < u_v; otherwise 1}
Component fast_inward_current
  values: g_fi_max = 4 mS per cm2
  tau_d = Cm / g_fi_max
  J_fi = (-u) * p * (1 - V) * (V - u_c) / tau_d
Component fast_inward_current_v_gate
  values: u = 1, tau_v1_minus = 1250 ms, tau_v2_minus = 19.6 ms, tau_v_plus = 3.33 ms
  tau_v_minus = q * tau_v1_minus + (1 - q) * tau_v2_minus
  d(u)/dtime = (1 - p) * (1 - u) / tau_v_minus - p * u / tau_v_plus
Component slow_outward_current
  values: tau_0 = 12.5 ms, tau_r = 33.33 ms
  J_so = V * (1 - p) / tau_0 + p / tau_r
Component slow_inward_current
  values: tau_si = 29 ms, u_csi = 0.85, k = 10
  J_si = (-w) * (1 + tanh(k * (V - u_csi))) / (2 * tau_si)
Component slow_inward_current_w_gate
  values: w = 1, tau_w_minus = 41 ms, tau_w_plus = 870 ms
  d(w)/dtime = (1 - p) * (1 - w) / tau_w_minus - p * w / tau_w_plus

This is fenton_karma_1998_BR (CellML model, repository ariannapahlavan/ariannaFKcellml).

Publication: PMID 12779708

A stimulus protocol was added to this model to allow simulation of a train of action potentials. The amplitude (-0.2 per second) and duration (1ms) of the stimulus was taken from the single stimulus in Penny's file.
Ventricular Myocyte myocardium electrophysiology vortex dynamics cardiac 3d
This version & variant was created by Penny Noble of Oxford University and uses the parameters of the modified Luo-Rudy 1994 model.
This version has been modified from version 03 to add a stimulus protocol to allow simulation of trains of action potentials. Version 03 was created and curated by Penny Noble of Oxford University.